# Ganglioside GalNAc-GD1a(NeuGc/NeuAc)(t18:0)

SwissLipids class SLM:000758429.
Synonyms: N-acetyl-beta-D-galactosaminyl-(1->4)-[alpha-N-glycoloylneuraminosyl-(2->3)]-beta-D-galactosyl-(1->3)-N-acetyl-beta-D-galactosaminyl-(1->4)-[N-acetyl-alpha-neuraminosyl-(2->3)]-beta-D-galactosyl-(1->4)-beta-D-glucosyl-(1<->1')-ceramide(t18:0)(2-)
Parent class: N-acetyl-beta-D-galactosaminyl-(1->4)-[alpha-N-glycoloylneuraminosyl-(2->3)]-beta-D-galactosyl-(1->3)-N-acetyl-beta-D-galactosaminyl-(1->4)-[N-acetyl-alpha-neuraminosyl-(2->3)]-beta-D-galactosyl-(1->4)-beta-D-glucosyl-(11')-ceramide(2-)
Formula: C75H126N5O46R
SMILES: [C@@]1(O[C@H]2[C@H]([C@H](O[C@H]([C@@H]2O)O[C@@H]3[C@H](O[C@@H](OC[C@@H]([C@@H]([C@@H](CCCCCCCCCCCCCC)O)O)NC(=O)*)[C@@H]([C@H]3O)O)CO)CO)O[C@H]4[C@@H]([C@H]([C@@H](O)[C@H](O4)CO)O[C@@H]5O[C@@H]([C@@H]([C@@H]([C@H]5O)O[C@]6(O[C@]([C@@H]([C@H](C6)O)NC(CO)=O)([C@@H]([C@@H](CO)O)O)[H])C([O-])=O)O[C@H]7[C@@H]([C@H]([C@@H](O)[C@H](O7)CO)O)NC(C)=O)CO)NC(C)=O)(O[C@]([C@H](NC(=O)C)[C@H](C1)O)([C@@H]([C@H](O)CO)O)[H])C([O-])=O
ChEBI: CHEBI:142010
Lipid structures in the class: 85